Lef1: innate immunity interactions
Curated in InnateDB. Organism: Mus musculus.

- Alx4 interacts with Lef1 (physical association). coimmunoprecipitation, fibroblast, kidney, PMID 11696550; pull down, fibroblast, kidney, PMID 11696550
- Bglap2 physically interacts with Lef1 (physical interaction; Bglap2 dna). electrophoretic mobility shift assay, PMID 12551949
- CTNNB1 physically interacts with Lef1 (physical interaction). gst pull down, epithelial cell, colorectal adenocarcinoma cell line, PMID 8892228; pull down, PMID 19805379
- Cdh1 physically interacts with Lef1 (physical interaction; Cdh1 dna). chromatin immunoprecipitation assays, epithelial cell, palate, PMID 17452626
- Cdx1 physically interacts with Lef1 (physical interaction). electrophoretic mobility shift assay, PMID 12446687
- Complex of 3 interactors (physical association). coimmunoprecipitation, kidney cell line, PMID 12244173
- Ctnnb1 interacts with Lef1 (physical association). anti tag coimmunoprecipitation, PMID 10085258; pull down, epithelial cell, mammary epithelial cell line, PMID 10085258; affinity chromatography technology, PMID 17445771; affinity chromatography technology, PMID 18202148
- Ctnnb1 physically interacts with Lef1 (physical interaction). isothermal titration calorimetry, PMID 16293619; coimmunoprecipitation, epithelial cell, teratocarcinoma cell line, PMID 17090604; affinity chromatography technology, PMID 15768032; coimmunoprecipitation, PMID 15729346
- HINT1 physically interacts with Lef1 (physical interaction). anti tag coimmunoprecipitation, kidney cell line, PMID 16014379
- Lef1 interacts with Pax5 (physical association). anti tag coimmunoprecipitation, kidney cell line, PMID 12244173; affinity chromatography technology, PMID 12244173
- Mdfi physically interacts with Lef1 (physical interaction). coimmunoprecipitation, epithelial cell, teratocarcinoma cell line, PMID 17090604; anti tag coimmunoprecipitation, kidney cell line, PMID 17090604
- NOTCH1 interacts with Lef1 (physical association). pull down, epithelial cell, embryonic kidney cell line, PMID 11604490
- Ncam1 interacts with Lef1 (transcriptional regulation; Ncam1 dna). electrophoretic mobility supershift assay, fibroblast, kidney, PMID 11696550
- Pias4 interacts with Lef1 (physical association). anti tag coimmunoprecipitation, epithelial cell, embryonic kidney cell line, PMID 11731474
- Pias4 physically interacts with Lef1 (physical interaction). pull down, PMID 11731474; two hybrid, PMID 20211142; unspecified method, PMID 11731474
- Rag2 interacts with Lef1 (transcriptional regulation; Rag2 dna). affinity chromatography technology, PMID 12244173; chromatin immunoprecipitation assays, pre-B cell, PMID 12244173
- Smad2 physically interacts with Lef1 (physical interaction). coimmunoprecipitation, epithelial cell, palate, PMID 17452626
- Smad4 physically interacts with Lef1 (physical interaction). coimmunoprecipitation, epithelial cell, palate, PMID 17452626
- TRAC physically interacts with Lef1 (physical interaction; TRAC dna). electrophoretic mobility shift assay, PMID 12446687
- TRDC interacts with Lef1 (physical association; TRDC dna). electrophoretic mobility shift assay, PMID 1752444; electrophoretic mobility supershift assay, PMID 1752444